# P-TEFb-SKP2 complex

Organism: Homo sapiens
Source: CORUM
Purification: coimmunoprecipitation
Reference: PMID 11689688

Binding of SKP2 to P-TEFb requires PEST domain of cyclin T1. CDK9 is ubiquitinated and degraded by the proteasome whereas cyclin T1 is stable.

Subunits (3):
- SKP2 (S-phase kinase associated protein 2): S-phase kinase-associated protein 2
- CDK9 (cyclin dependent kinase 9): Cyclin-dependent kinase 9
- CCNT1 (cyclin T1): Cyclin-T1

Functions: nucleus; DNA-templated transcription elongation; regulation of DNA-templated transcription; ubiquitin-dependent protein catabolic process; proteasome-mediated ubiquitin-dependent protein catabolic process; regulation of RNA biosynthetic process
